Splicing of pre-mRNA

Organism: Plasmodium falciparum 3D7
Source: Malaria Parasite Metabolic Pathways (MPMP)

Category: Genetic Information Processing > Transcription- Biogenesis of RNA

Roles in the map and the genes that fill them:
- ATP=dependent RNA helicase ddx47, putative: PF3D7_0218400 (ATPdependent RNA helicase ddx47, putative)
- ATP-dependant RNA helicase: PF3D7_0320800 (ATP-dependent RNA helicase DDX6)
- ATP-dependant RNA helicase: PF3D7_0321600 (ATP-dependent RNA helicase ddx42, putative)
- ATP-dependant RNA helicase: PF3D7_0405000 (ATP-dependent RNA helicase ddx51, putative)
- ATP-dependant RNA helicase: PF3D7_0602100 (ATP-dependent RNA helicase, mtr4)
- ATP-dependant RNA helicase: PF3D7_0821300 (ATP-dependent RNA helicase dhx36, putative)
- ATP-dependant RNA helicase: PF3D7_0917600 (pre-mRNA-splicing factor ATP-dependent RNA helicase PRP43, putative)
- ATP-dependant RNA helicase: PF3D7_1302700 (ATP-dependent RNA helicase dhr1, putative)
- ATP-dependant RNA helicase: PF3D7_1418900 (ATP-dependent RNA helicase DBP4, putative)
- ATP-dependant RNA helicase: PF3D7_1419100 (ATP-dependent RNA helicase ddx55)
- ATP-dependant RNA helicase: PF3D7_1445900 (ATP-dependent RNA helicase ddx17)
- ATP-dependant RNA helicase: PF3D7_1468700 (eukaryotic initiation factor 4A helicase 45)
- ATP-dependent DNA/RNA helicase psh1: PF3D7_0103600
- ATP-dependent DNA/RNA helicase PSH2: PF3D7_1202000
- ATP-dependent RNA helicase: PF3D7_0411400 (DEAD box ATP-dependent RNA helicase, putative)
- ATP-dependent RNA helicase: PF3D7_0521700 (ATP-dependent RNA helicase ddx1, putative)
- ATP-dependent RNA helicase: PF3D7_0623700 (ATP-dependent RNA helicase suv3, putative)
- ATP-dependent RNA helicase: PF3D7_0810600 (ATP-dependent RNA helicase dbp1, putative)
- ATP-dependent RNA helicase dbp6: PF3D7_1307300
- Cactin: PF3D7_0804000 (cactin homolog, putative)
- Cdc28: PF3D7_1475200 (conserved protein, unknown function)
- Cef1 Splicing factor: PF3D7_1033600 (pre-mRNA-splicing factor cef1, putative)
- Cell cycle control protein cwc15: PF3D7_0722500 (pre-mRNA-splicing factor CWC15, putative)
- Cell cycle control protein Cwc22: PF3D7_1238300 (pre-mRNA-splicing factor CWC22, putative)
- Cell cycle control protein cwf2: PF3D7_0515000 (pre-mRNA-splicing factor CWC2, putative)
- CWC16: PF3D7_1232400 (cwc16 domain-containing protein, putative)
- CWC16 domain-containing protein: PF3D7_1232400 (cwc16 domain-containing protein, putative)
- CWC25: PF3D7_0403200 (pre-mRNA splicing factor, putative)
- Hakai: PF3D7_1230700 (protein transport protein SEC13)
- LUC7: PF3D7_1452700 (U1 snRNA associated protein, putative)
- PABP: PF3D7_1224300 (polyadenylate-binding protein 1, putative)
- PfTudor-SN: PF3D7_0323500 (survival motor neuron-like protein)
- PfTudor-SN: PF3D7_1136300 (tudor staphylococcal nuclease)
- Pre mRNA splicing factor cwf18: PF3D7_1451500 (pre-mRNA-splicing factor CWF18, putative)
- Pre mRNA splicing factor Prp17: PF3D7_1220100 (pre-mRNA-processing factor 17, putative)
- pre-mRNA splicing factor protein: PF3D7_0311100 (pre-mRNA splicing factor, putative)
- pre-mRNA splicing factor protein: PF3D7_0922700 (pre-mRNA-splicing factor 18, putative)
- pre-mRNA splicing factor protein: PF3D7_1004400 (RNA-binding protein, putative)
- pre-mRNA splicing factor protein: PF3D7_1022400 (serine/arginine-rich splicing factor 4)
- pre-mRNA splicing factor protein RBM22: PF3D7_1248200 (RNA-binding protein, putative)
- pre-mRNA splicing factor rds3, putative: PF3D7_1018500
- pre-mRNA-processing ATP-dependent RNA helicase PRP5, putative: PF3D7_0508700
- pre-mRNA-splicing factor bud31, putative: PF3D7_0522800 (pre-mRNA-splicing factor BUD31, putative)
- pre-mRNA-splicing factor cwc15: PF3D7_0722500 (pre-mRNA-splicing factor CWC15, putative)
- pre-mRNA-splicing factor cwc26, putative: PF3D7_1246600 (pre-mRNA-splicing factor CWC26, putative)
- Pre-mRNA-splicing factor ISY1: PF3D7_1472000 (pre-mRNA-splicing factor ISY1, putative)
- pre-mRNA-splicing factor prp46: PF3D7_0302000 (pre-mRNA-splicing factor PRP46, putative)
- Prp19: PF3D7_0308600 (pre-mRNA-processing factor 19, putative)
- Prp19: PF3D7_1033600 (pre-mRNA-splicing factor cef1, putative)
- Prp2: PF3D7_1231600 (pre-mRNA-splicing factor ATP-dependent RNA helicase PRP2, putative)
- Prp24: PF3D7_0920900 (U4/U6 snRNA-associated-splicing factor, putative)
- Prp24: PF3D7_1321700 (splicing factor 1)
- Prp28: PF3D7_0518500 (ATP-dependent RNA helicase DDX23, putative)
- Prp31: PF3D7_0409100 (U4/U6 small nuclear ribonucleoprotein PRP31, putative)
- Prp38: PF3D7_1132600 (pre-mRNA-splicing factor 38A, putative)
- Prp38: PF3D7_1407300 (pre-mRNA-splicing factor 38B, putative)
- Prp40: PF3D7_1316500 (pre-mRNA-processing factor 40, putative)
- Prp45: PF3D7_0218700 (pre-mRNA-processing protein 45, putative)
- Prp46: PF3D7_0302000 (pre-mRNA-splicing factor PRP46, putative)
- Prp8: PF3D7_0405400 (pre-mRNA-processing-splicing factor 8, putative)
- RDS3: PF3D7_1018500 (pre-mRNA splicing factor rds3, putative)
- RNA helicase: PF3D7_0209800 (ATP-dependent RNA helicase UAP56)
- RNA helicase: PF3D7_0422500 (pre-mRNA-splicing helicase BRR2, putative)
- RNA helicase: PF3D7_0705600 (RNA helicase, putative)
- RNA helicase: PF3D7_0903400 (ATP-dependent RNA helicase ddx60, putative)
- RNA helicase: PF3D7_1021500 (ATP-dependent RNA helicase ROK1, putative)
- RNA helicase: PF3D7_1030100 (pre-mRNA-splicing factor ATP-dependent RNA helicase PRP22, putative)
- RNA helicase: PF3D7_1031500 (ATP-dependent DNA helicase ddx3x)
- RNA helicase: PF3D7_1106600 (DEAD/DEAH box helicase, putative); PF3D7_1439100 (DEAD/DEAH box helicase, putative)
- RNA helicase: PF3D7_1459000 (ATP-dependent RNA helicase DBP5)
- RNA lariat debranching enzyme: PF3D7_1220400 (debranching enzyme-associated ribonuclease, putative)
- RNA lariat debranching enzyme: PF3D7_1340600 (RNA lariat debranching enzyme, putative)
- RpL18A: PF3D7_1341200 (60S ribosomal protein L18, putative)
- RPLP0: PF3D7_1130200 (60S ribosomal protein P0)
- SF3: PF3D7_0308900 (splicing factor 3B subunit 1, putative)
- SF3: PF3D7_0619900 (splicing factor 3A subunit 2, putative)
- SF3: PF3D7_0924700 (splicing factor 3A subunit 3, putative)
- SF3: PF3D7_1224900 (splicing factor 3B subunit 6, putative)
- SF3: PF3D7_1355800 (splicing factor 3B subunit 5, putative)
- SF3: PF3D7_1461600 (splicing factor 3B subunit 2, putative)
- SF3: PF3D7_1474500 (splicing factor 3A subunit 1, putative)
- snRNP-E: PF3D7_1350200 (small nuclear ribonucleoprotein E, putative)
- Splicing factor MSL5: PF3D7_0623600 (splicing factor-like protein, putative)
- Splicing factor Pr16: PF3D7_1364300 (pre-mRNA-splicing factor ATP-dependent RNA helicase PRP16)
- Splicing factor SF2: PF3D7_0503300 (serine/arginine-rich splicing factor 12)
- Splicing factor SF2: PF3D7_0517300 (serine/arginine-rich splicing factor 1)
- Splicing factor SF2: PF3D7_1119800 (alternative splicing factor ASF-1, putative)
- SR140: PF3D7_1402700 (U2 snRNP-associated SURP motif-containing protein, putative)
- step II splicing factor: PF3D7_0610100 (pre-mRNA-splicing factor SLU7, putative)
- step II splicing factor: PF3D7_1348200 (step II splicing factor, putative)
- SYF2: PF3D7_0803000 (peptidyl-prolyl cis-trans isomerase)
- U1: PF3D7_0812700 (U1 small nuclear ribonucleoprotein c, putative)
- U1: PF3D7_1306900 (U1 small nuclear ribonucleoprotein A, putative)
- U1: PF3D7_1367100 (U1 small nuclear ribonucleoprotein 70 kda homolog, putative)
- U2: PF3D7_0935000 (U2 small nuclear ribonucleoprotein B'', putative)
- U2: PF3D7_1369700 (U2 small nuclear ribonucleoprotein A', putative)
- U2 addition protein Mud2: PF3D7_1420000 (splicing factor 3B subunit 4, putative)
- U2 snRNP auxiliary factor: PF3D7_1107100 (nucleic acid binding protein, putative)
- U2 snRNP auxiliary factor: PF3D7_1119300 (splicing factor U2AF small subunit, putative)
- U2 snRNP auxiliary factor: PF3D7_1234800 (splicing factor 3B subunit 3, putative)
- U2 snRNP auxiliary factor: PF3D7_1468800 (splicing factor U2AF large subunit, putative)
- U2-associated protein SR140: PF3D7_1402700 (U2 snRNP-associated SURP motif-containing protein, putative)
- U4/U6: PF3D7_1309300 (U4/U6 small nuclear ribonucleoprotein PRP3, putative)
- U4/U6: PF3D7_1343900 (U4/U6 small nuclear ribonucleoprotein PRP4, putative)
- U4/U6.U5 small nuclear ribonucleoprotein, putative: PF3D7_0818000
- U5: PF3D7_0822300 (small nuclear ribonucleoprotein G, putative)
- U5: PF3D7_0822800 (U5 small nuclear ribonucleoprotein 40 kda protein, putative)
- U5: PF3D7_1003800 (U5 small nuclear ribonucleoprotein component, putative)
- U5: PF3D7_1110200 (pre-mRNA-processing factor 6, putative)
- U6 snRNA phosphodiesterase: PF3D7_1344400 (conserved Plasmodium protein, unknown function)
- WTAP: PF3D7_1230800 (pre-mRNA-splicing regulator, putative, WTAP)
- ZRANB2: PF3D7_0408300 (zinc finger ran-binding domain-containing protein 2, putative)
